G-alpha signaling pathway in uveal melanoma
Treatment of uveal melanoma: where are we now?. Jessica Yang, et al. Ther Adv Med Oncol. 2018;10:1758834018757175. PMC5824910, Figure 1

G-alpha signaling pathway in uveal melanoma (adapted from Patel M et al. Clin Cancer Res 2011; 17(8): 2087–2100). G-protein coupled receptors (GPCR) signal through the heterotrimeric proteins, Gα and Gβγ. Mutations in GNAQ or GNA11 lead to constitutive activation of Gα and downstream stimulation of the mitogen-activated protein kinase (MAPK) pathway via phospholipase C (PLCβ) and protein kinase C (PKC). The phosphotidylinositol-3 kinase (PI3K)/Akt/mTOR and the Yes-activated protein (YAP) pathways are also activated. All three signaling pathways contribute to tumor growth and proliferation. Targeted therapy against various downstream effectors have had limited clinical efficacy. ORR - overall response rate; PFS - progression-free survival.

Text mining of the figure suggests these Homo sapiens genes: GNAQ, PTEN, TRIO, RHO, AMOT, MTOR
